9 reactions in ModelSEED biochemistry, ordered through shared intermediates.

1. rxn00599 | succinyl-CoA:glycine C-succinyltransferase (decarboxylating) | Glycine + H+ + Succinyl-CoA <=> CoA + CO2 + 5-Aminolevulinate | EC 2.3.1.37
2. rxn00029 | 5-aminolevulinate hydro-lyase (adding 5-aminolevulinate and cyclizing; porphobilinogen-forming) | 2 5-Aminolevulinate => 2 H2O + H+ + Porphobilinogen | EC 4.2.1.24
3. rxn00060 | porphobilinogen:(4-[2-carboxyethyl]-3-[carboxymethyl]pyrrol-2-yl)methyltransferase (hydrolysing) | H2O + 4 Porphobilinogen => 4 NH3 + Hydroxymethylbilane | EC 2.5.1.61, 4.3.1.8
4. rxn02264 | Hydroxymethylbilane hydro-lyase(cyclizing) | Hydroxymethylbilane <=> H2O + UroporphyrinogenIII | EC 4.2.1.75
5. rxn02288 | Uroporphyrinogen-III carboxy-lyase | 4 H+ + UroporphyrinogenIII => 4 CO2 + CoproporphyrinogenIII | EC 4.1.1.37
6. rxn02303 | Coproporphyrinogen:oxygen oxidoreductase(decarboxylating) | O2 + 2 H+ + CoproporphyrinogenIII => 2 H2O + 2 CO2 + ProtoporphyrinogenIX | EC 1.3.3.3
7. rxn02304 | protoporphyrinogen-IX:oxygen oxidoreductase | 3 O2 + 2 ProtoporphyrinogenIX <=> 6 H2O + 2 Protoporphyrin | EC 1.3.3.4
8. rxn00224 | protoheme ferro-lyase (protoporphyrin-forming) | Protoporphyrin + Fe+2 <=> Heme + 2 H+ | EC 4.99.1.1
9. rxn20627 | protoporphyrinogen oxidase | 3 O2 + ProtoporphyrinogenIX <=> 3 H2O2 + Protoporphyrin | EC 1.3.3.4

These steps belong to the MetaCyc pathway superpathway of b heme biosynthesis from glycine.
Classes: Heme b Biosynthesis; Heme Biosynthesis; Porphyrin Compound Biosynthesis; Cofactor, Prosthetic Group, Electron Carrier, and Vitamin Biosynthesis
Contains: heme b biosynthesis I (aerobic); tetrapyrrole biosynthesis II (from glycine)